Curated chemical-gene interactions, Comparative Toxicogenomics Database
Organism: Oryctolagus cuniculus

The compound affects the expression of mRNA:
- AR (PMID 32930364)

The compound results in decreased expression of mRNA:
- CYP11A1 (PMID 32930364)

Interactions in context:
- the compound affects the reaction [Ryanodine binds to RYR1 protein] (PMID 28143888)

Effects on cell and tissue processes:
- the compound results in increased cell population proliferation, in Aorta, Myocytes, Smooth Muscle, Cells, Cultured (PMID 25333893)
- the compound results in decreased Leydig cell proliferation, in Fetus, Testis (PMID 32930364)
- the compound affects testosterone biosynthetic process, in Serum (PMID 32930364)
- [the compound affects testosterone biosynthetic process] which results in increased abundance of Testosterone, in Serum (PMID 32930364)

Compound: bisphenol A (MeSH C006780)
